L-proline biosynthesis in Streptococcus suis (strain 05ZYH33)

Class: Amino-acid biosynthesis

Sub-pathway: L-glutamate 5-semialdehyde from L-glutamate
Step 1 of 2: Glutamate 5-kinase, gene proB (SSU05_0557), UniProt A4VTT4, EC 2.7.2.11
  L-glutamate + ATP = L-glutamyl 5-phosphate + ADP [RHEA:14877]
  Location: Cytoplasm
  Function: Catalyzes the transfer of a phosphate group to glutamate to form L-glutamate 5-phosphate.
  Evidence for the pathway: by sequence model
Step 2 of 2: Gamma-glutamyl phosphate reductase, gene proA (SSU05_0558), UniProt A4VTT5, EC 1.2.1.41
  L-glutamate 5-semialdehyde + phosphate + NADP(+) = L-glutamyl 5-phosphate + NADPH + H(+) [RHEA:19541]
  Location: Cytoplasm
  Function: Catalyzes the NADPH-dependent reduction of L-glutamate 5-phosphate into L-glutamate 5-semialdehyde and phosphate. The product spontaneously undergoes cyclization to form 1-pyrroline-5-carboxylate.
  Evidence for the pathway: by sequence model
